Candidate Homo sapiens genes, from OCR of the figure and alias matching: DAO, HDC, HNMT, MAOB

Caption: Histamine metabolic pathway. Abbreviations: HDC: histidine decarboxylase; DAO: diamine oxidase; HNMT: histamine-N-methyl transferase; ALDH: aldehyde dehydrogenase; MAO: monoamine oxidase; IAPT: imidazole acetic acid phosphoribosyltransferase. Green is the factors to enhance the endogenous ability of enzyme reaction. Red is the factors that directly/indirectly inhibits the enzyme reaction.
Paper: Histamine Intolerance—A Kind of Pseudoallergic Reaction. Ying Zhao, et al. Biomolecules. 2022 Mar;12(3):454. PMC8945898, F1
Pathway figure: Histamine Intolerance—A Kind of Pseudoallergic Reaction
